A drug

Properties
Formula: C21H25N5O2. CH4SO3
Exact mass: 475.1889
Mol weight: 475.56

Efficacy
Antiviral, Reverse transcriptase inhibitor

Targets
HIV-1 reverse transcriptase

Pathways of the targets
Viral genome structure (ko03230)
Viral replication (ko03240)
Viral life cycle - HIV-1 (ko03250)

Class
Antiviral
DG01889  Non-nucleoside reverse transcriptase inhibitor (NNRTI)
DG03107  Anti-HIV agent
DG01656  HIV reverse transcriptase inhibitor

The drug described above: Atevirdine mesylate (USAN)
KEGG drug D03001

Classification
Drug groups > Antiviral > DG01889  Non-nucleoside reverse transcriptase inhibitor (NNRTI)
Drug groups > Antiviral > DG03107  Anti-HIV agent > DG01656  HIV reverse transcriptase inhibitor
Antimicrobials > Antivirals > Genome replication inhibitor > HIV reverse transcriptase inhibitor

Cross-references
CAS: 138540-32-6
PubChem: 17397157
LigandBox: D03001
J-GLOBAL: J572.443K
